Organisms with evidence: Oryza sativa, Allium sativum
Source: MetaCyc

Reaction steps:
1. linoleate + oxygen => (13S)-HPODE (EC 1.13.11.12)
   enzyme: linoleate 13S-lipoxygenase, gene not recorded
   enzyme: linoleate 13S-lipoxygenase [Oryza sativa], encoded by RLL2 (Os08g0508800)
2. (13S)-HPODE => etheroleate + H2O (EC 4.2.1.M18)
   enzyme: etheroleate synthase [Allium sativum], encoded by CYP74D (Q2WE96)

Genes (2): RLL2, CYP74D

This is the pathway divinyl ether biosynthesis II

Identifier: PWY-5409
Synonyms: etheroleate biosynthesis,13-LOX and 13-DES pathway
Pathway class: Divinyl Ether Biosynthesis
Part of: superpathway of lipoxygenase
Expected taxonomic range: Viridiplantae
